4-hydroxybenzoate 4-O-beta-D-glucosyltransferase
EC 2.4.1.194
Class: Transferases > Glycosyltransferases > Hexosyltransferases
Systematic name: UDP-glucose:4-hydroxybenzoate 4-O-beta-D-glucosyltransferase
Also called: uridine diphosphoglucose-4-hydroxybenzoate glucosyltransferase; UDP-glucose:4-(beta-D-glucopyranosyloxy)benzoic acid glucosyltransferase; HBA glucosyltransferase; p-hydroxybenzoate glucosyltransferase; PHB glucosyltransferase; PHB-O-glucosyltransferase

[Reaction]
- UDP-glucose + 4-hydroxybenzoate = UDP + 4-(beta-D-glucosyloxy)benzoate

[Reactions in KEGG]
- UDP-glucose + 4-Hydroxybenzoate <=> UDP + 4-(beta-D-Glucosyloxy)benzoate (R01304)

[Substrates]
- UDP-glucose; 4-hydroxybenzoate

[Products]
- UDP; 4-(beta-D-glucosyloxy)benzoate

[Pathways]
- Ubiquinone and other terpenoid-quinone biosynthesis (map00130)

[History]
- EC 2.4.1.194 created 1992

[References]
- Katsumata T et al. Biochemical-studies on pollen. 34. UDP glucose-4-(beta-D-glucopyranosyloxy) benzoic-acid glucosyltransferase from the pollen of Pinus densiflora. Phytochemistry 28:359-362 (1989)
